Cartographic representation of the metabolic network for E.coli
Hierarchical modularity of nested bow-ties in metabolic networks. Jing Zhao, et al. BMC Bioinformatics. 2006;7:386-386. PMC1560398, F4

Cartographic representation of the metabolic network for E.coli. Each circle represents a module and is coloured according to the KEGG pathway classification of the reactions belonging to it, while the arcs reflect the connection between clusters. The area of each colour in one circle is proportional to the number of reactions that belong to the corresponding metabolism. The width of an arc is proportional to the number of reactions between the two corresponding modules. For simplicity, bi-directed arcs are presented by grey edges.
